The Proposed Flagellar Biosynthesis Na+ Channel, FlhA (FlhA) Family (TC 1.A.104)

Transporter Classification Database family. Class 1: Channels/Pores; subclass 1.A: α-Type Channels. 4 transport systems.

1.A.104.1.1  The FlhA flagellar biosyththesis energizer Na+ channel of 692 aas and 8 TMSs. Evidence for the Na+ channel activity of FlhA has been presented (Minamino et al. 2016). FlhA and FlhB are transmembrane proteins of the flagellar type III protein export apparatus (TC# 3.A.6), and their C-terminal cytoplasmic domains (FlhAC and FlhBC) coordinate flagellar protein export with assembly. Their (Minamino et al. 2020). FliK-driven conformational rearrangements of FlhA and FlhB are required for export switching of the flagellar protein export apparatus (Minamino et al. 2020).
Example: FlhA of E. coli
Substrates: sodium(1+)
Protein: flhA (P76298) - Flagellar biosynthesis protein FlhA - Escherichia coli (strain K12) - 8 TMS - Cell inner membrane / Multi-pass membrane protein

1.A.104.1.2  Flagellar biosynthesis protein FlhA of 728 aas and 8 TMSs in a 4 + 4 TMS arrangement..
Example: FlhA of Spartobacteria bacterium
Protein: NCD33588.1 - flagellar biosynthesis protein FlhA - Spartobacteria bacterium - 7 TMS

1.A.104.1.3  Flagellar biosynthesis protein FlhA of 713 aas and 8 TMSs in a 4 + 4 TMS arrangement.
Example: FlhA of Lautropia mirabilis
Substrates: sodium(1+), hydron
Protein: WP_005673529.1 - flagellar biosynthesis protein FlhA - Lautropia mirabilis - 8 TMS

1.A.104.1.4  Flagellar biosynthesis protein FlhA of 729 aas and 8 TMSs in a 4 + 4 TMS arrangement.
Example: FlhA of Pseudomonas kurunegalensis
Substrates: hydron
Protein: WP_189658242.1 - flagellar biosynthesis protein FlhA - Pseudomonas kurunegalensis - 8 TMS